TGFB Modulated Pathways in Colorectal Cancer: New Potential Therapeutic Opportunities
TGF-β Modulated Pathways in Colorectal Cancer: New Potential Therapeutic Opportunities. Morena Fasano, et al. Int J Mol Sci. 2024 Jul;25(13). PMC11242595, F2

The role of TGF-β in EMT: SMAD-dependent and SMAD-independent pathways

Possible Homo sapiens genes, matched automatically to the figure's text: TRAF6, TUG1, SRC, STAT3
